# CRYZL1
Organism: Homo sapiens
Identifier: O95825
Protein name: Ferry endosomal RAB5 effector complex subunit 4

Regulation collected from pathway and interaction resources:
AR (Androgen receptor) regulates transcription of CRYZL1 [HTRIdb; PMID 20610535]

Intercellular roles and location: intracellular